Organism: Homo sapiens
Source: DisGeNet, disease

Members (3):
CYGB, FTL, NGB

Category: Heredodegenerative Disorders, Nervous System